(3,3-dibenzylimidazo(1,2-a)pyridin-2-(3H)-one)
Rattus norvegicus, Comparative Toxicogenomics Database, MeSH C464538

(3,3-dibenzylimidazo(1,2-a)pyridin-2-(3H)-one) results in increased activity of protein:
- Chat (PMID 11885975)
